Curated chemical-gene interactions, Comparative Toxicogenomics Database
Organism: Eriocheir sinensis

The compound affects the expression of mRNA:
- MT1 (PMID 21082264)

Compound: Copper (MeSH D003300)
